Olfr874 (MGI:MGI:3030708)
Organism: Mus musculus
Type: Gene Ontology causal activity model

Annotated activities:
- Or8b12 acts causally upstream of or within G protein-coupled receptor signaling pathway [sequence alignment: PMID 14611657]
- Or8b12 acts causally upstream of or within sensory perception of smell [sequence alignment: PMID 14611657]
- Or8b12 has olfactory receptor activity [sequence alignment: PMID 14611657]
Other statements:
- Or8b12 (located in membrane) [sequence alignment: PMID 14611657]